RHEA:48772: chlorophyllide a 3(1)-hydratase

Enzyme classification: EC 4.2.1.165, chlorophyllide a 3(1)-hydratase
Equation: 3-deacetyl-3-(1-hydroxyethyl)bacteriochlorophyllide a = 3-deacetyl-3-vinylbacteriochlorophyllide a + H2O
Left side:
- 3-deacetyl-3-(1-hydroxyethyl)bacteriochlorophyllide a [3-(1-hydroxyethyl)bacteriochlorophyllide a(2−)]: CHEBI:90791; formula C35H36MgN4O6, charge -2; SMILES CC[C@H]1C2=Cc3c(C)c4c5n3[Mg-2]36n7c(c(C)c(C(C)O)c7=CC(=[N+]23)[C@@H]1C)=CC1=[N+]6C(=C5[C-](C(=O)OC)C4=O)[C@@H](CCC(=O)[O-])[C@@H]1C
Right side:
- 3-deacetyl-3-vinylbacteriochlorophyllide a [3-vinylbacteriochlorophyllide a(2−)]: CHEBI:83373; formula C35H34MgN4O5, charge -2; SMILES C=Cc1c(C)c2n3c1=CC1=[N+]4C(=Cc5c(C)c6c7n5[Mg-2]34[N+]3=C(C=2)[C@@H](C)[C@H](CCC(=O)[O-])C3=C7[C-](C(=O)OC)C6=O)[C@H](CC)[C@H]1C
- H2O [water]: CHEBI:15377; formula H2O, charge 0; SMILES O
Reaction SMILES (left to right): CC[C@H]1/C2=C/C3=C(\C)C4=C5C(=C6[C@@H](CCC(=O)[O-])[C@H](C)C7=[N+]6[Mg-2]6(N53)N3/C(=C\7)C(C)=C(C(C)O)/C3=C/C(=[N+]26)[C@@H]1C)[C-](C(=O)OC)C4=O>>C=CC1=C(C)/C2=C/C3=[N+]4C(=C5C6=C(C(=O)[C-]5C(=O)OC)/C(C)=C5/C=C7/[C@H](CC)[C@@H](C)C8=[N+]7[Mg-2]4(N65)N2/C1=C\8)[C@@H](CCC(=O)[O-])[C@@H]3C.[H]O[H]
Status: approved, chemically balanced.
Cross-references: MetaCyc RXN-8793; KEGG R09054

Enzymes curated in Swiss-Prot (3 proteins, 3 organisms):
- Cereibacter sphaeroides (strain ATCC 17023 / DSM 158 / JCM 6121 / CCUG 31486 / LMG 2827 / NBRC 12203 / NCIMB 8253 / ATH 2.4.1.) (Rhodobacter sphaeroides): bchF, Chlorophyllide a 3(1)-hydratase (Q53222; physiological direction right-to-left; by similarity)
- Chlorobaculum tepidum (strain ATCC 49652 / DSM 12025 / NBRC 103806 / TLS) (Chlorobium tepidum): bchF, Chlorophyllide a 3(1)-hydratase (H2VFK0; physiological direction right-to-left; curator inference; PMID:26088139)
- Rhodobacter capsulatus (strain ATCC BAA-309 / NBRC 16581 / SB1003): bchF, Chlorophyllide a 3(1)-hydratase (P26165; physiological direction right-to-left; by similarity)

Literature: PMID:26331578, PMID:1080053, PMID:26088139, PMID:8385667
